Organism: Mus musculus
Source: TRRUST v2
Content: regulatory links found by sentence-based text mining and checked by hand

Activated targets (3):
- Brca1 (breast cancer 1, early onset): PMID 15970701
- Chek2 (checkpoint kinase 2): PMID 12640136
- Hc1 (heterochromatin, Chr 1): PMID 23969417

Repressed targets (1):
- Atm (ataxia telangiectasia mutated): PMID 12640136

Transcription factor: Trp53bp1 (transformation related protein 53 binding protein 1)
